Target: H2AB1
Organism: Homo sapiens
Identifier: P0C5Y9
Protein name: Histone H2A-Bbd type 1

Regulation collected from pathway and interaction resources:
1. SLBP (Histone RNA hairpin-binding protein) activates H2AB1 [SIGNOR; PMID 19155325]

Intercellular roles and location: intracellular